Nek8 (MGI:MGI:1890646)
Organism: Mus musculus
Type: Gene Ontology causal activity model

Annotated activities:
- Nek8 acts causally upstream of or within determination of left/right symmetry [mutant phenotype: PMID 25807483]
- Nek8 acts causally upstream of or within heart development [mutant phenotype: PMID 25807483]
- Nek8 has protein binding; input Anks6 [physical interaction: PMID 29395339]
- Nek8 has protein binding; input Nphp3 [physical interaction: PMID 29395339]
Other statements:
- Nek8 (located in ciliary base (part of kidney epithelial cell)) [direct assay: PMID 20169535]
- Nek8 (located in ciliary inversin compartment (part of kidney epithelial cell)) [direct assay: PMID 20169535]